APLNR-HCRTR1 complex
Homo sapiens, CORUM

Apelin receptor (APJ) and orexin receptor type 1 (OX1R) form constitutive heterodimers. TM4 and 5 of APJ act as the interaction interface of the APJ-OX1R heterodimer. APJ and OX1R could co-internalize subject to either apelin-13 or orexin-A. Dimerization is essential for co-internalization of APJ and OX1R (PMID: 31668922).

Synonyms: APJ-OX1R complex
Functions: G protein-coupled receptor signaling pathway; receptor internalization; apelin receptor signaling pathway
Cell line: HEK293T cells
Purification: bioluminescence resonance energy transfer; coimmunoprecipitation
Reference: PMID 31668922

Subunits (2):
- APLNR (apelin receptor): Apelin receptor
- HCRTR1 (hypocretin receptor 1): Orexin/Hypocretin receptor type 1
